Acetyl-CoA biosynthesis in Cryptococcus deneoformans (strain B-3501A) (Cryptococcus neoformans var. neoformans serotype D)

Class: Metabolic intermediate biosynthesis

Sub-pathway: acetyl-CoA from acetate
Step 1 of 2: Probable acetate kinase, gene CNBN1520, UniProt P0CL99, EC 2.7.2.1
  acetate + ATP = acetyl phosphate + ADP [RHEA:11352]
  Cofactors: Mg(2+)
  Evidence for the pathway: by sequence model
